Curated lipid reactions of one Homo sapiens enzyme (SwissLipids):

- (R)-carnitine + hexadecanoyl-CoA => CoA + (S)-palmitoylcarnitine [RHEA:12662]

Together, these records describe CPT1A (Carnitine O-palmitoyltransferase 1, liver isoform, P50416), Homo sapiens.